MNXR188549: Nucleoside triphosphate pyrophosphorylase (itp)

Reaction: IMP (MNXM1101868) + diphosphate (MNXM11) + H(+) (MNXM1) = ITP (MNXM1103428) + H2O (WATER)
Mass and charge balanced.
Compounds:
- IMP (MNXM1101868; chebi:58053), C10H11N4O8P, charge -2, SMILES O=C1NC=NC2=C1N=CN2[C@@H]1O[C@H](COP(=O)([O-])[O-])[C@@H](O)[C@H]1O
- diphosphate (MNXM11; chebi:33019), HO7P2, charge -3, SMILES [H]OP(=O)([O-])OP(=O)([O-])[O-]
- H(+) (MNXM1; mnx:PROTON), H, charge 1, SMILES [H+]
- ITP (MNXM1103428; chebi:61402), C10H11N4O14P3, charge -4, SMILES O=C1NC=NC2=C1N=CN2[C@@H]1O[C@H](COP(=O)([O-])OP(=O)([O-])OP(=O)([O-])[O-])[C@@H](O)[C@H]1O
- H2O (WATER; mnx:WATER), H2O, charge 0, SMILES [H]O[H]
EC numbers: 3.6.1.-; 3.6.1.19 (Transferred entry: 3.6.1.9); 3.6.1.66 (XTP/dITP diphosphatase); 3.6.1.8 (ATP diphosphatase); 3.6.1.9 (nucleotide diphosphatase)

The same reaction in each source database:
- BiGG NTPP9 (Nucleoside triphosphate pyrophosphorylase (itp)): H+ + IMP C10H11N4O8P + Diphosphate = H2O H2O + ITP C10H11N4O14P3
- BiGG NTPP9_1 (Nucleoside triphosphate pyrophosphorylase (itp)): IMP C10H11N4O8P + Diphosphate = H2O H2O + ITP C10H11N4O14P3
- KEGG R00720 (inosine 5'-triphosphate pyrophosphohydrolase): ITP + H2O <=> IMP + Diphosphate
- MetaCyc RXN0-6382: ITP + H2O => IMP + diphosphate + H+
- Rhea 29399: ITP + H2O = IMP + diphosphate + H(+)
- SABIO-RK 297: H2O + ITP = Diphosphate + IMP
- ModelSEED rxn00514 (Inosine 5'-triphosphate pyrophosphohydrolase; Nucleoside triphosphate pyrophosphorylase (itp); R00720): H2O + ITP = PPi + 2 H+ + IMP
- ModelSEED rxn32143 (Inosine 5'-triphosphate pyrophosphohydrolase; Nucleoside triphosphate pyrophosphorylase (itp); rxn595_p): H2O + ITP = PPi + 2 H+ + IMP
- ModelSEED rxn32148 (Inosine 5'-triphosphate pyrophosphohydrolase; Nucleoside triphosphate pyrophosphorylase (itp); rxn595_m): H2O + ITP = PPi + 2 H+ + IMP
- VMH NTPP9: Water + ITP(3-) => h + Diphosphate + IMP
